TNFA regulates synaptic loss, synaptic transmission, and plasticity
Growth factors in synaptic function. Vivian Y. Poon, et al. Front Synaptic Neurosci. 2013;5:6. PMC3776238, F4

TNF-α regulates synaptic loss, synaptic transmission, and plasticity. (A) TNF-α secreted by microglia and astrocytes up-regulates arachidonic acid (AA) via the NF-κ B pathway that leads to synaptic loss by activating pro-apoptotic factors. The elevated AA signaling also down-regulates the expression of post-synaptic proteins drebrin and PSD-95, and pre-synaptic protein synaptophysin. In addition, TNF-α regulates intracellular calcium levels through the NF-κ B pathway by regulating calcium entry through VDCCs, while suppressing glutamate receptor agonist-induced currents in hippocampal neurons. Lastly, TNF-α blocks the early phase of LTP through the activation of TNFR1 and mGluRs and this process is dependent on p38 MAPK, IP3 receptor-mediated calcium release via PLC and Aβ. (B) Glia-derived TNF-α signals through pre- and post-synaptic TNFR1 to regulate pre-synaptic neurotransmitter release and the surface expression of AMPARs and GABAA receptors, respectively. In spinal cord outer lamina II neurons, TNF-α increases spontaneous EPSC frequency via TRPV1-mediated glutamate release that is mediated by AC, PKA, and ERK pathways from pre-synaptic terminals. At the post-synapse, TNF-α promotes GluA2-lacking AMPAR trafficking to the surface and induces GABAA receptor endocytosis.
